Pathway figure: Receptor–ligand interactions (gray arrows) of immune checkpoints from the TNF-TNFR superfamily (A) and other protein families (B) between T cells or NK cells and tumor cells or TAM
Paper: Immune checkpoints in immune response to glioma: two sides of the same coin. Oxana Musatova, et al. Front Immunol. 2025;16(NA). PMC12394979, F2
Candidate Homo sapiens genes, from OCR of the figure and alias matching: APC, TAM, CD70, CD27, CD40, ADO, IDO1

Caption: Receptor–ligand interactions (gray arrows) of immune checkpoints from the TNF-TNFR superfamily (A) and other protein families (B) between T cells or NK cells and tumor cells or TAM. In most cases, these interactions induce co-stimulatory signals (green arrows) predominantly via NF-κB pathway. Immune checkpoints from other families could influence TCR signaling (black arrows) or maintain functions of immunosuppressive cells (green arrows). Multiple negative effects of kynurenine on APC functions are shown by black arrows with red circles. BTLA and LAG-3, which interact with HVEM and Gal-3, respectively (gray dotted arrows), belong to IgSF and are presented in Figure 1
